Functional Interactions of NG2
A role for the NG2 proteoglycan in glioma progression. William B Stallcup, et al. Cell Adh Migr. 2008 Jul-Sep;2(3):192-201. PMC2634088, F4

Functional Interactions of NG2. On the apical cell surface, the thr-2314 phosphorylated NG2 proteoglycan (green oval) activates α3β1 integrin (yellow dimer) signaling to promote enhanced proliferation. NG2 also promotes cell proliferation via potentiation of growth factor/growth factor receptor signaling (indicated here by red FGF and blue FGFR dimer). On leading edge lamellipodia, thr-2256 phosphorylated NG2 activates α3β1 integrin signaling to promote enhanced motility. NG2-mediated integrin signaling can also enhance cell survival via the PI3/AKT pathway. NG2 also provides a linkage between the cell surface and the extracellular matrix via its interaction with type VI collagen (triple turqouise rods). Signaling pathways are shown in abbreviated format due to space considerations.
